2,4,7,9-tetrahydroxy-6-methyl-8-(2-methylbut-3-en-2-yl)-1-oxo-1H-phenalen-3-ol (cpd38729) in ModelSEED biochemistry

formula C19H17O6, charge -1; SMILES C=CC(C)(C)c1c(O)c2c3c(c(O)cc(C)c3c1[O-])C(=O)C(O)C2=O; InChIKey UIWXZOLJSLHDJW-UHFFFAOYSA-M

ChEBI 145870

Formed in:
- DMAPP + 2,3,4,7,9-pentahydroxy-6-methyl-1H-phenalen-1-one <=> PPi + H+ + 2,4,7,9-tetrahydroxy-6-methyl-8-(2-methylbut-3-en-2-yl)-1-oxo-1H-phenalen-3-ol (rxn55302)
Consumed in:
- H+ + 2,4,7,9-tetrahydroxy-6-methyl-8-(2-methylbut-3-en-2-yl)-1-oxo-1H-phenalen-3-ol <=> (2'R)-atrovenetin (rxn55303)